Target: STX12
Organism: Homo sapiens
Identifier: Q86Y82
Protein name: Syntaxin-12

Regulation collected from pathway and interaction resources:
- AR (Androgen receptor) regulates transcription of STX12 [HTRIdb; PMID 20610535]
- E2F4 (Transcription factor E2F4) regulates transcription of STX12 [HTRIdb; PMID 17531812]
- hsa-miR-31 targets the mRNA of STX12 [miRecords; PMID 20980827]
- hsa-miR-31* targets the mRNA of STX12 [miRecords; PMID 20980827]
- hsa-miR-371;hsa-miR-371-3p targets the mRNA of STX12 [miRTarBase; PMID 27484502]
- Binding partners, no direction known: BLOC1S6 [HINT, HPRD, Lit-BM-17; PMID 10610180, 33961781]; DTX2 [HuRI, IntAct; PMID 25416956, 31515488, 32296183]; EPB42 [HINT, HPRD; PMID 10610180, 11936273]; NAPA [HINT, HPRD; PMID 30833792, 33961781, 35271311, 9507000, 9817754]; NSF [HINT, SPIKE; PMID 20562859, 33961781, 35271311]; SNAP23 [HINT, HPRD; PMID 33961781, 35271311, 9507000]; SNAP29 [HINT, HPRD, IntAct, Lit-BM-17; PMID 26359495, 33961781, 35271311, 9852078, 25416956, 26186194]; SNAP47 [HINT, IntAct; PMID 26359495, 33961781]; STX4 [HINT, HuRI, IntAct; PMID 33961781, 25416956, 31515488, 32296183]; STX6 [HINT, Lit-BM-17; PMID 17159904, 33961781, 35271311, 26186194]; VAMP4 [HINT, Lit-BM-17; PMID 17159904, 33961781, 26186194]; VTI1A [HINT, Lit-BM-17; PMID 17159904, 33961781, 35271311, 26186194]

Intercellular roles and location: intracellular, transmembrane